Relations of Homo sapiens MYRF-AS1 in Comparative Toxicogenomics Database, through Pathway Commons

MYRF-AS1 is affected by S-(1,2-dichlorovinyl)-L-cysteine [PMID 35811015]; lipopolysaccharide [PMID 35811015]; propofol [PMID 35238236].